One subsystem of Sco-GEM, a genome-scale metabolic model of Streptomyces coelicolor A3(2): 1 reaction and 3 genes.
The model file names no subsystems; reactions are grouped by the subsystem or pathway that their identifiers have in BiGG, VMH, KEGG or MetaCyc, so a group may be only a fragment of its pathway.

1. Dihydrolipoamide dehydrogenase, EC 1.8.1.4
   dihydrolipoamide + NAD+ <-> H+ + lipoamide + NADH  (cytoplasm)
   Genes: SCM1.17c [SCO0884] or SCO2180 or SCK13.11 [SCO4919]

Genes: SCM1.17c, SCO2180, SCK13.11

Subsystem: Glycolysis / Gluconeogenesis;Alanine and aspartate metabolism;Glycine, serine and threonine metabolism